Pathway figure: Functions of HT in AD
Paper: Central and Peripheral Metabolic Defects Contribute to the Pathogenesis of Alzheimer's Disease: Targeting Mitochondria for Diagnosis and Prevention. Yunhua Peng, et al. Antioxid Redox Signal.  June 1, 2020;32(16):1188-1236. PMC7196371, FIG. 9
Automatic matches of the figure's words to Homo sapiens gene names (unchecked): KEAP1, JAK2, STAT3

Caption: Functions of HT in AD. HT removes mitochondrial ROS and activates certain molecular targets. For example, HT activates JNK/p38-NF-κB signaling to release proinflammatory interleukins and cytokines; improves the JAK2/STAT3, ERK/RSK2, and AMPK/AKT signaling pathway for neuronal survival; repairs the phase 2 enzyme system by activating Nrf2/Keap1 signaling; and activates AMPK/PGC-1α to trigger mitochondrial biogenesis. HT, hydroxytyrosol; JNK, C-Jun NH2-terminal kinase. Color images are available online.
